Thermodynamics of the reactions of lactaldehyde reductase (NADPH) (EC 1.1.1.55), NIST TECRDB

1,2-propanediol(aq) + NADP(aq) = L-lactaldehyde(aq) + NADPH(aq)
  Gupta N.K.; Robinson W.G.; J. Biol. Chem.; 235 1609 (1960). Method: spectrophotometry. Buffer: Tris.
  - K' 6E-05, T 298.15 K, pH 8.4, rating C
  - K' 0.00024, T 298.15 K, pH 9, rating C
  - K' 0.000759, T 298.15 K, pH 9.5, rating C
  - K' 0.0024, T 298.15 K, pH 10, rating C